Automatic matches of the figure's words to Homo sapiens gene names (unchecked): ZNF346, LOX

Caption: The expression pattern analysis of genes involved in JA biosynthesis and α-linolenic acid metabolic pathway. Red indicates up-regulation of gene expression. PLA2G, secretory phospholipase A2; LOX, lipoxygenase; AOS, allene oxide synthase; AOC, allene oxide cyclase; OPR, 12-oxophytodienoic acid reductase; ACX, acyl-CoA oxidase; JAR1, jasmonic acid-amino synthetase; COI-1, coronatine-insensitive protein 1; JAZ, jasmonate ZIM domain-containing protein; transcription factor MYC2; ORCA3, AP2-domain DNA-binding protein ORCA3.
Paper: De novo Transcriptome Sequencing of MeJA-Induced Taraxacum koksaghyz Rodin to Identify Genes Related to Rubber Formation. XinWen Cao, et al. Sci Rep. 2017;7:15697. PMC5691164, F4
Pathway figure: The expression pattern analysis of genes involved in JA biosynthesis and Alpha-linolenic acid metabolic pathway
